intermedine
Homo sapiens, Comparative Toxicogenomics Database, MeSH C000597572

Intermedine analog results in increased expression of protein:
- H2AX (PMID 31154085)

Effects on cell and tissue processes:
- intermedine analog results in decreased cellular metabolic process, in Liver, Cell Line (PMID 31154085)
